Activation of the AIM2 inflammasome
AIM2 Inflammasome's First Decade of Discovery: Focus on Oral Diseases. Lufei Wang, et al. Front Immunol. 2020;11:1487. PMC7438472, F2

Activation of the AIM2 inflammasome. Cytosolic DNA [DNA virus, poly(dA:dT)] is directly recognized by AIM2 and leads to the “canonical” activation of AIM2 inflammasome. Cytosolic bacteria activate AIM2 inflammasome via a type I IFN-dependent “non-canonical” pathway. Intracellular bacteria escape the vacuole and release small amounts of DNA, which is detected by cGAS and IFI204. Then type I IFN is synthesized and drives the expression of IRF1 in an autocrine manner. Upon the expression of IRF1, GBP2/GBP5 and IRGB10 are produced and cause the rupture of bacterial/vacuolar membrane, exposing a mass of DNA for AIM2 to recognize. Finally, assembly of the AIM2 inflammasome causes proteolytic activation of IL-1β/IL-18 and GSDMD. GSDMD forms pores on the cell membrane that allow the secretion of IL-1β/IL-18. AIM2, absent in melanoma 2; GSDMD, gasdermin D; IFN, interferon; IFNAR, IFN α and β receptor; cGAS, cyclic-GMP-AMP synthase; IFI204, IFN activated gene 204; IRF1, IFN regulatory factor 1; GBP, guanylate-binding protein; IRGB10, immunity-related GTPase family member b10.

Text mining of the figure suggests these Homo sapiens genes: AIM2, CGAS, GSDMD, IL1B, CASP1, IRF1
